Organism: Homo sapiens
Category: Metabolic

Proteins:
Retinoic acid receptor RXR-alpha (RXRA, P19793)

Pathway: P7 (PW123605)